A KEGG ortholog group

Reactions catalysed:
- Geranylgeranyl diphosphate <=> ent-Copalyl diphosphate (R02068)

Pathways:
- Diterpenoid biosynthesis (map00904)
- Metabolic pathways (map01100)
- Biosynthesis of secondary metabolites (map01110)

Modules:
- Gibberellin A12 biosynthesis, plants, GAPP => GA12 (M00927)

Functional classification:
- Enzymes > 5. Isomerases > 5.5  Intramolecular lyases > 5.5.1  Intramolecular lyases (only sub-subclass identified to date) > 5.5.1.13  this ortholog

Name of this ortholog: ent-copalyl diphosphate synthase
KEGG ortholog K04120
EC: 5.5.1.13

Genes in model organisms:
- Arabidopsis thaliana (thale cress): GA1
- Oryza sativa japonica (Japanese rice): CPS1, CPS2

Cross-references:
- GO: 0009905

References:
- Sun TP and Kamiya Y. The Arabidopsis GA1 locus encodes the cyclase ent-kaurene synthetase A of gibberellin biosynthesis. Plant Cell 6:1509-18 (1994) PMID:7994182
- Prisic S et al. Rice contains two disparate ent-copalyl diphosphate synthases with distinct metabolic functions. Plant Physiol 136:4228-36 (2004) doi:10.1104/pp.104.050567
